Drug: Pneumococcal polysaccharide conjugate vaccine (adsorbed)
KEGG drug D10213
Also called: Prevenar (TN)

## Efficacy
Active immunization (pneumococcal)

## Interactions
Drug interaction

## Classification
Anatomical Therapeutic Chemical (ATC) classification > J ANTIINFECTIVES FOR SYSTEMIC USE > J07 VACCINES > J07A BACTERIAL VACCINES > J07AL Pneumococcal vaccines > J07AL02 Pneumococcus, purified polysaccharides antigen conjugated
New drug approvals in Europe [br08329.html] > European public assessment reports (EPAR) authorised medicine
New drug approvals in Japan [br08318.html] > Drugs with new active ingredients

## Comment
ATC code: J07AL02

## Cross-references
PubChem: 163312244
